Text mining of the figure suggests these Homo sapiens genes: TYK2, JAK1, MAVS, MYD88, STAT1, STAT2, TRAF3, OAS1, TBK1, ISG15, IRF7, IRF3, RNASEL, RNASE1, ATF2, JUN

Caption: The induction of IFNs and the antiviral state they exhibit in bat (P. alecto) cells. dsRNA is detected by either RIG-I/MDA5 or TLRs on endosomes, initiating downstream signaling via MAVS, TRIF, and TRAF3. These adaptors activate the transcription factors IRF3, IRF7, NF-κB, and AP-1 via the assembly of multi-protein complexes. Upon activation, these transcription factors translocate to the nucleus and stimulate the transcription of interferons, such as IFNβ. IFNβ then binds to its cognate receptor complex IFNAR via autocrine and paracrine manners to activate the JAK-STAT pathway. This terminates at the activated ISGF3 transcription factor which in turn, translocates to the nucleus and initiates the transcription of genes in ISRE promoters known as ISGs. ISGs then act in a multitude of ways to establish an antiviral state in the cell against invading pathogens.
Paper: Fundamental Characteristics of Bat Interferon Systems. Emily Clayton, et al. Front Cell Infect Microbiol. 2020;10:527921. PMC7759481, F1
Pathway figure: Induction of IFNs and the antiviral state they exhibit in bat (P
